Decrease, Cardiac contractility
Key event 1532, AOP-Wiki

Level of organisation: Organ
Upstream events: Decrease, Calcium binding to Troponin C; Disruption, Sarcomere assembly; Increase, Cell injury/death; Mitochondrial ATP production, decreased; Altered, Action Potential; Increased, Intracellular Calcium overload
Downstream events: Decrease, Cardiac ejection fraction; Decrease Left Ventricular function; Heart failure

Part of:
- L-type calcium channel blockade leading to heart failure via decrease in cardiac contractility (AOP 261, as key event)
- Mitochondrial complexes inhibition leading to left ventricular function decrease via increased myocardial oxidative stress (AOP 479, as key event)
- Mitochondrial complexes inhibition leading to heart failure via decreased ATP production (AOP 480, as key event)
- Inhibition of Voltage-gated sodium channels (Na⁺ channels)  leading to heart failure (AOP 553, as key event)
- Decreased Na/K ATPase activity leading to heart failure (AOP 556, as key event)
- Phosphodiesterase inhibition leading to heart failure (AOP 558, as key event)